Reaction: NAD+ + H2O + 6-Methoxy-2-quinolinone-4-carboxaldehyde <-> NADH + H+ + 6-Methoxy-2-quinolinone-4-carboxylate (SABIO-RK)

Homo sapiens: aldehyde dehydrogenase (NAD+) (EC 1.2.1.3), ALDH2 (P05091). Source: Kinetics and Specificity of Human Liver Aldehyde Dehydrogenases toward Aliphatic, Aromatic, and Fused Polycyclic Aldehydes (PMID 8605195).
  NAD+ + 6-Methoxy-2-quinolinone-4-carboxaldehyde + H2O => NADH + H+ + 6-Methoxy-2-quinolinone-4-carboxylate; tissue liver; pH 9.5, 25 °C; Km(6-Methoxy-2-quinolinone-4-carboxaldehyde) 5.4e-06 ± 4e-08 M, kcat 0.9833 ± 0.1167 s^-1